SMYD5
Organism: Homo sapiens
Identifier: Q6GMV2
Protein name: Protein-lysine N-trimethyltransferase SMYD5

Regulation collected from pathway and interaction resources:
- RARA (Retinoic acid receptor alpha) acts on SMYD5 [SPIKE; PMID 17239240]

Intercellular roles and location: intracellular